# S-adenosyl-L-methionine:ornithine-lipid N-methyltransferase
KEGG reaction R11798

[Equation]
S-Adenosyl-L-methionine + Ornithine lipid <=> S-Adenosyl-L-homocysteine + N-Methylornithine lipid

[Compounds]
* S-Adenosyl-L-methionine (C00019, C15H22N6O5S)
* S-Adenosyl-L-homocysteine (C00021, C14H20N6O5S)
* Ornithine lipid (C21672, C9H14N2O5R2)
* N-Methylornithine lipid (C21673, C10H16N2O5R2)

[Substrate-product pairs]
* S-Adenosyl-L-methionine / S-Adenosyl-L-homocysteine (RC00003)
* Ornithine lipid / N-Methylornithine lipid (RC00060)

[Enzymes]
* ornithine lipid N-methyltransferase (EC 2.1.1.344)

[Orthologs]
* ornithine lipid N-methyltransferase (olsG, K22309)

[Comment]
* first step of three-step reaction (see R11797, R11798+R11799+R11800)

[Cross-references]
* RHEA: 55031
